MNXR145079: L-glutamate-semialdehyde: NADP+ oxidoreductase(L-glutamyl-tRNA(Glu)-forming)

Reaction: (S)-4-amino-5-oxopentanoate (MNXM1453) + NADP(+) (MNXM5) + a tRNAglu (MNXM90886) = L-Glutamyl-tRNA-Glu (MNXM731037) + NADPH (MNXM738702)
Not balanced or not checked.
Compounds:
- (S)-4-amino-5-oxopentanoate (MNXM1453; chebi:57501), C5H9NO3, charge 0, SMILES [NH3+][C@H](C=O)CCC(=O)[O-]
- NADP(+) (MNXM5; chebi:58349), C21H25N7O17P3, charge -3, SMILES NC(=O)C1=CC=C[N+]([C@@H]2O[C@H](COP(=O)([O-])OP(=O)([O-])OC[C@H]3O[C@@H](N4C=NC5=C4N=CN=C5N)[C@H](OP(=O)([O-])[O-])[C@@H]3O)[C@@H](O)[C@H]2O)=C1
- a tRNAglu (MNXM90886; metacycM:GLT-tRNAs), C28H34N11O21P3*, charge -3, SMILES [*]OP(=O)([O-])OC[C@H]1O[C@@H](N2C=CC(N)=NC2=O)[C@H](O)[C@@H]1OP(=O)([O-])OC[C@H]1O[C@@H](N2C=CC(N)=NC2=O)[C@H](O)[C@@H]1OP(=O)([O-])OC[C@H]1O[C@@H](N2C=NC3=C(N)N=CN=C32)[C@H](O)[C@@H]1O
- L-Glutamyl-tRNA-Glu (MNXM731037; seedM:cpd12227)
- NADPH (MNXM738702; chebi:57783), C21H26N7O17P3, charge -4, SMILES NC(=O)C1=CN([C@@H]2O[C@H](COP(=O)([O-])OP(=O)([O-])OC[C@H]3O[C@@H](N4C=NC5=C4N=CN=C5N)[C@H](OP(=O)([O-])[O-])[C@@H]3O)[C@@H](O)[C@H]2O)C=CC1
EC numbers: 1.2.1.70 (glutamyl-tRNA reductase)

The same reaction in each source database:
- ModelSEED rxn06591 (L-glutamate-semialdehyde: NADP+ oxidoreductase(L-glutamyl-tRNA(Glu)-forming); L-glutamate-semialdehyde: NADP+; R04109; glutamyl trna reductase; glutamyl-tRNA reductase; glutamyl-tRNAreductase; oxidoreductase(L-glutamyl-tRNA(Glu)-forming)): NADPH + H+ + L-Glutamyl-tRNA-Glu = NADP + L-Glutamate1-semialdehyde + tRNA-Glu
- ModelSEED rxn32128 (L-glutamate-semialdehyde: NADP+ oxidoreductase(L-glutamyl-tRNA(Glu)-forming); L-glutamate-semialdehyde: NADP+; glutamyl trna reductase; glutamyl-tRNA reductase; glutamyl-tRNAreductase; oxidoreductase(L-glutamyl-tRNA(Glu)-forming); rxn344_p): NADPH + H+ + L-Glutamyl-tRNA-Glu = NADP + L-Glutamate1-semialdehyde + tRNA-Glu
